Rps6 (ribosomal protein S6)
Rattus norvegicus, PhosphoSitePlus regulatory sites

Protein type: Translation
UniProt: P62755

Modified sites with a known effect (2):
- S235 phosphorylation: IAKRRRLsSLRASTS | process: signaling pathway regulation | PMID 21949366
- S236 phosphorylation: AKRRRLSsLRASTSK | process: signaling pathway regulation | PMID 21949366
